# Module M56.36: response to toxic substance

Organism: Escherichia coli str. K-12 substr. MG1655
Source: Abasy Atlas
Method: natural decomposition of the regulatory network into locally independent modules

Genes:
- emrA: EmrAB-TolC multidrug efflux transport system - membrane fusion protein
- emrB: EmrAB-TolC multidrug efflux transport system - membrane subunit
- mprA: MprA

Enriched processes: response to toxic substance (GO:0009636, q = 3.4e-02); response to antibiotic (GO:0046677, q = 1.8e-04)
